Galactose-1-phosphate uridylyltransferase (galT, b0758, UniProt P09148); also called Gal-1-P uridylyltransferase, UDP-glucose--hexose-1-phosphate uridylyltransferase

Organism: Escherichia coli K-12 MG1655
EC: 2.7.7.12
General function: Involved in UDP-glucose:hexose-1-phosphate uridylyltransferase activity
Specific function: UDP-glucose + alpha-D-galactose 1-phosphate = alpha-D-glucose 1-phosphate + UDP-galactose

Reactions:
Galactose 1-phosphate => Glucose 1-phosphate
UDP-Glucose => Uridine diphosphategalactose
Galactose 1-phosphate + UDP-Glucose => Uridine diphosphategalactose + Glucose 1-phosphate
Alpha-D-glucose 1-phosphate + UDP-galactose => UDP-Glucose + Galactose 1-phosphate

Pathways:
Amino sugar and nucleotide sugar metabolism II (PW000887); Amino sugar and nucleotide sugar metabolism III (PW000895); Galactose metabolism (PW000821); Starch and sucrose metabolism (PW000941); colanic acid building blocks biosynthesis (PW000951); galactose degradation/Leloir Pathway (PW000884)

Metabolites:
Galactose 1-phosphate; Glucose 1-phosphate; UDP-Glucose; Uridine diphosphategalactose

Gene Ontology:
Function: binding; catalytic activity; cation binding; ion binding; metal ion binding; nucleotidyltransferase activity; transferase activity; transferase activity, transferring phosphorus-containing groups; transition metal ion binding; UDP-glucose:hexose-1-phosphate uridylyltransferase activity; uridylyltransferase activity; zinc ion binding
Process: alcohol metabolic process; galactose metabolic process; hexose metabolic process; metabolic process; monosaccharide metabolic process; small molecule metabolic process

References:
PMID 9278503, PMID 2823224, PMID 3158881, PMID 10820011, PMID 16738553, PMID 3022232, PMID 8905232, PMID 9063869, PMID 7669762, PMID 8794735, PMID 321007